LAMA2: pathway-derived functional interactions
Reactome functional interaction network. Organism: Homo sapiens.

- LAMA2 acts on [catalysis, same complex] FYN.
- LAMA2 is acted on by [catalysis, same complex, shared input] PTK2, PTK2B.
- LAMA2 is functionally linked, without direction, to [same complex, shared input] ACTB, ACTBL2, ACTG1, ACTN1, ACTN2, ACTN4, AGRN, CAV1, DAG1, DMBT1, DMD, DRP2, DTNA, DTNB, FLNA, FLNB, HSPG2, ITGA1, ITGA10, ITGA11, ITGA2, ITGA2B, ITGA3, ITGA4, ITGA5, ITGA6, ITGA7, ITGA8, ITGA9, ITGAD, ITGAE, ITGAL, ITGAM, ITGAV, ITGAX, ITGB1, ITGB2, ITGB4, ITGB5, ITGB6, ITGB7, ITGB8, ITGBL1, NID1, NID2, NTN4, PRX, SGCA, SGCB, SGCD, SGCE, SGCG, SGCZ, SNTA1, SNTB1, SNTB2, SNTG2, SSPN, UTRN, VCL.
- LAMA2 is functionally linked, without direction, to [same complex] COL10A1, COL11A1, COL11A2, COL12A1, COL13A1, COL14A1, COL15A1, COL16A1, COL17A1, COL1A1, COL1A2, COL20A1, COL27A1, COL2A1, COL3A1, COL4A1, COL4A2, COL4A3, COL4A4, COL4A5, COL4A6, COL5A1, COL5A2, COL5A3, COL6A1, COL6A2, COL6A3, COL8A1, COL8A2, COL9A1, COL9A2, COL9A3, FN1, LAMB1, LAMB2, LAMC1, LAMC3.
- LAMA2 is functionally linked, without direction, to [shared input] LIMS1, PARVA, PARVB.